Relations of Homo sapiens FCGR2A in Comparative Toxicogenomics Database, through Pathway Commons
Gene-to-gene relations here were derived automatically, often by joining two papers through a shared chemical. They need not mean that one gene acts on the other.

FCGR2A is affected by CGP 52608 [PMID 28238834]; Nor-9-carboxy-delta9-THC [PMID 30521419]; all-trans-retinoic acid [PMID 33167477]; bisphenol A [PMID 31601247]; cadmium atom [PMID 35301059]; calcitriol [PMID 26485663]; cisplatin [PMID 27594783]; cytarabine [PMID 19194470]; fulvestrant [PMID 31601247]; heparin; lipopolysaccharide [PMID 31059760]; methotrexate [PMID 17400583]; nickel atom [PMID 23195993, 24768652, 25583101]; paracetamol [PMID 31059760, 33387578]; perfluorooctanoic acid [PMID 36326898]; silicon dioxide [PMID 23806026, 25895662]; testosterone enanthate [PMID 17440010].
FCGR2A is in a complex with PF4; RORA.